Mmp21 (MGI:MGI:2664387)
GO-CAM causal activity model. Organism: Mus musculus.

Annotated activities:
- Mmp21 has metallopeptidase activity [sequence orthology: PMID 12617721]
- Mmp21 acts causally upstream of or within coronary vasculature development [mutant phenotype: PMID 25807483]
- Mmp21 acts causally upstream of or within determination of left/right symmetry [mutant phenotype: PMID 25807483]
- Mmp21 acts causally upstream of or within hematopoietic progenitor cell differentiation [genetic interaction: PMID 24029230]